7,8-dihydroneopterin triphosphate biosynthesis in Arabidopsis thaliana (Mouse-ear cress)

Class: Cofactor biosynthesis

Sub-pathway: 7,8-dihydroneopterin triphosphate from GTP
Step 1 of 1: GTP cyclohydrolase 1, gene GCH1 (At3g07270), UniProt Q9SFV7, EC 3.5.4.16
  GTP + H2O = 7,8-dihydroneopterin 3'-triphosphate + formate + H(+) [RHEA:17473] PMID:12221287
  Function: GTP cyclohydrolase 1 is the first enzyme in the biosynthetic pathway leading to folic acid.
